An enzyme

## Reaction
  (1) 2,6-dichlorohydroquinone + Cl- + glutathione disulfide = 2,3,6-trichlorohydroquinone + 2 glutathione
  (2) 2,3,6-trichlorohydroquinone + Cl- + glutathione disulfide = 2,3,5,6-tetrachlorohydroquinone + 2 glutathione

## Reactions in KEGG
  2,3,6-Trichlorohydroquinone + 2 Glutathione <=> 2,6-Dichlorohydroquinone + Glutathione disulfide + Hydrochloric acid (R05403)
  Tetrachlorohydroquinone + 2 Glutathione <=> 2,3,6-Trichlorohydroquinone + Glutathione disulfide + Hydrochloric acid (R05402)

## Substrates
  2,6-dichlorohydroquinone; Cl-; glutathione disulfide; 2,3,6-trichlorohydroquinone

## Products
  2,3,6-trichlorohydroquinone; glutathione; 2,3,5,6-tetrachlorohydroquinone

## Pathways
  Chlorocyclohexane and chlorobenzene degradation (map00361)
  Metabolic pathways (map01100)
  Microbial metabolism in diverse environments (map01120)

The enzyme described above: tetrachlorohydroquinone reductive dehalogenase
EC 1.21.4.5
Class: Oxidoreductases > Catalysing the reaction X-H + Y-H = X-Y > With a disulfide as acceptor
Systematic name: glutathione disulfide:2,6-dichlorohydroquinone (chlorinating)
Also called: pcpC (gene name)

## Comment
  The enzyme, characterized from the bacterium Sphingobium chlorophenolicum, converts tetrachlorohydroquinone to 2,6-dichlorohydroquinone in two steps, via 2,3,6-trichlorohydroquinone, using glutathione as the reducing agent. The enzyme is sensitive to oxidation - when an internal L-cysteine residue is oxidized, the enzyme produces 2,3,5-trichloro-6-(glutathion-S-yl)-hydroquinone and 2,6-dichloro-3-(glutathion-S-yl)-hydroquinone instead of its normal products.

## Orthologs
  tetrachlorohydroquinone reductive dehalogenase (pcpC, K15241)

## History
  EC 1.21.4.5 created 2018

## References
  Xun L et al. Purification and characterization of a tetrachloro-p-hydroquinone reductive dehalogenase from a Flavobacterium sp. J Bacteriol 174:8003-7 (1992) PMID:1459949
  McCarthy DL et al. Exploration of the relationship between tetrachlorohydroquinone dehalogenase and  the glutathione S-transferase superfamily. Biochemistry 35:14634-42 (1996) PMID:8931562
